Compound: Marneral
KEGG compound C20192

Properties
* Formula: C30H50O
* Exact mass: 426.3862
* Mol weight: 426.72

Reactions
* (S)-2,3-Epoxysqualene <=> Marneral (R09913, EC 5.4.99.53)

Pathways
* Sesquiterpenoid and triterpenoid biosynthesis (map00909)
* Biosynthesis of secondary metabolites (map01110)

Cross-references
* PubChem: 163311935
